prostaglandin E receptor 2
KEGG ortholog K04259
Symbol: PTGER2

## Pathways
- cAMP signaling pathway (map04024)
- Neuroactive ligand-receptor interaction (map04080)
- Efferocytosis (map04148)
- Inflammatory mediator regulation of TRP channels (map04750)
- Renin secretion (map04924)
- Human cytomegalovirus infection (map05163)
- Pathways in cancer (map05200)

## Diseases
- Asthma with nasal polyps and aspirin intolerance (H01191)

## Functional classification
- KEGG Orthology (KO) > Brite Hierarchies > Protein families: signaling and cellular processes > G protein-coupled receptors
- G protein-coupled receptors > Rhodopsin family > Lipid > Prostaglandin

## Genes in model organisms
- Homo sapiens (human): PTGER2
- Mus musculus (house mouse): Ptger2
- Rattus norvegicus (rat): Ptger2
- Danio rerio (zebrafish): ptger2a, ptger2b

## Cross-references
- GO: 0004957

## References
- Regan JW et al. Cloning of a novel human prostaglandin receptor with characteristics of the pharmacologically defined EP2 subtype. Mol Pharmacol 46:213-20 (1994) PMID:8078484
